# ATP:pantetheine-4'-phosphate adenylyltransferase
KEGG reaction R03035

[Equation]
ATP + Pantetheine 4'-phosphate <=> Diphosphate + Dephospho-CoA

[Compounds]
ATP (C00002, C10H16N5O13P3)
Diphosphate (C00013, H4P2O7)
Dephospho-CoA (C00882, C21H35N7O13P2S)
Pantetheine 4'-phosphate (C01134, C11H23N2O7PS)

[Substrate-product pairs]
Dephospho-CoA / Pantetheine 4'-phosphate (RC00002)

[Pathways]
Pantothenate and CoA biosynthesis (map00770)
Metabolic pathways (map01100)
Biosynthesis of cofactors (map01240)

[Modules]
Coenzyme A biosynthesis, pantothenate => CoA (M00120)
Coenzyme A biosynthesis, archaea, 2-oxoisovalerate => 4-phosphopantoate => CoA (M00914)

[Enzymes]
pantetheine-phosphate adenylyltransferase (EC 2.7.7.3)

[Orthologs]
pantetheine-phosphate adenylyltransferase (coaD, kdtB, K00954): E. coli coaD
pantetheine-phosphate adenylyltransferase (K02201): budding yeast CAB4; Arabidopsis COAD
phosphopantetheine adenylyltransferase / dephospho-CoA kinase (COASY, K02318): human COASY

[Cross-references]
RHEA: 19804
